noscapine biosynthetic gene cluster from Papaver somniferum (MIBiG BGC0001325)

Organism: Papaver somniferum (NCBI taxon 3469)
Biosynthetic class: other ('Alkaloid')
Locus: MIBIG.BGC0001325.1
Annotation: completeness unknown, quality questionable.

Compounds
- noscapine: C22H23NO7, 413.1475 Da; SMILES CN1CCC2=CC3=C(C(=C2[C@@H]1[C@@H]4C5=C(C(=C(C=C5)OC)OC)C(=O)O4)OC)OCO3; bioactivity: cytostatic at 36.16 micromolar, cytotoxic at 34.7 micromolar; database ids pubchem:275196

Genes, in cluster order
- PSCXE2. predicted role: biosynthetic, additional
- PSSDR1. predicted role: biosynthetic, additional; domain order NAD_binding_4
- PSCXE1. predicted role: biosynthetic, additional
- CYP82X1. predicted role: biosynthetic, additional; domains p450
- CYP82X2. predicted role: biosynthetic, additional; domains p450
- PSAT1. predicted role: biosynthetic, additional; domains Transferase
- CYP82Y1. predicted role: biosynthetic, additional; domains p450
- PSMT3
- CYP719A21. predicted role: biosynthetic, additional; domains p450
- PSMT1. predicted role: biosynthetic, additional

References: PMID 22653730, doi:10.1371/journal.pone.0017733, doi:10.1371/journal.pone.0027394